Regulon: PaaR regulon
Organism: Rhodococcus sp. RHA1
Source: RegPrecise 3
Regulator type: Transcription factor
Regulation mode: repressor
Size: 16 genes in 5 operons
Method: comparative genomics reconstruction; positions are relative to the first gene's start codon
Biological process: Phenylacetic acid degradation
Effector: Phenylacetyl-CoA
Regulator family: TetR
Regulator locus tag: RHA1_ro02633
Regulog: PaaR - Nocardiaceae

Regulated operons:
- paaT. Sites: ACCAACCGAACGTACGGTTATA at -124 (score 5.7); CCTGACCGAACAGTCGTTCGCA at -40 (score 5.1). Genes: paaT (RHA1_ro02082): Predicted phylacetic acid transporter PaaT.
- paaZ-ethD-paaI. Sites: AATAACCGAATCTTCGGTCGGT at -128 (score 5.7); ACCGACCGAACGTACGGTGAAA at -32 (score 5.4). Genes: paaZ (RHA1_ro02864): Aldehyde dehydrogenase (EC 1.2.1.3), PaaZ; ethD (RHA1_ro02865): Possible ethyl tert-butyl ether degradation protein EthD; paaI (RHA1_ro02866): Phenylacetic acid degradation protein PaaI, thioesterase.
- paaA-paaB-paaC-paaD-paaE-paaK-paaQ. Site: ACCAACCGATCATTCGGTAATA at -34 (score 5.6). Genes: paaA (RHA1_ro02859): Phenylacetate-CoA oxygenase, PaaA subunit; paaB (RHA1_ro02858): Phenylacetate-CoA oxygenase, PaaB subunit; paaC (RHA1_ro02857): Phenylacetate-CoA oxygenase, PaaC subunit; paaD (RHA1_ro02856): Phenylacetate-CoA oxygenase, PaaD subunit; paaE (RHA1_ro02855): Probable phenylacetic acid degradation NADH oxidoreductase paaE (EC 1.-.-.-); paaK (RHA1_ro02854): Phenylacetate-coenzyme A ligase (EC 6.2.1.30); paaQ (RHA1_ro02853): Transcriptional regulator, AraC family.
- paaJ-paaF-paaH-paaG. Sites: TTTCACCGTACGTTCGGTCGGT at -149 (score 5.4); ACCGACCGAAGATTCGGTTATT at -53 (score 5.7). Genes: paaJ (RHA1_ro02863): Beta-ketoadipyl CoA thiolase (EC 2.3.1.-); paaF (RHA1_ro02862): Enoyl-CoA hydratase (EC 4.2.1.17); paaH (RHA1_ro02861): 3-hydroxybutyryl-CoA dehydrogenase (EC 1.1.1.157); paaG (RHA1_ro02860): Enoyl-CoA hydratase (EC 4.2.1.17).
- paaR. Site: TTCAACCGAACCTTCGGTCGGC at -80 (score 5.2). Genes: paaR (RHA1_ro02633): Transcriptional regulator of phenylacetic acid degradation, TetR family.
